Organism: Homo sapiens
Source: MitoCarta3.0 (Rath et al. 2021, PMID:33174596)

Members (7):
- CHCHD7 (coiled-coil-helix-coiled-coil-helix domain containing 7): (intermembrane space)
- COX11: (inner membrane)
- COX17: (intermembrane space)
- COX19 (cytochrome c oxidase assembly factor COX19): (intermembrane space)
- SCO1 (synthesis of cytochrome C oxidase 1): (inner membrane)
- SCO2 (synthesis of cytochrome C oxidase 2): (inner membrane)
- SLC25A3 (solute carrier family 25 member 3): (inner membrane)

Mitochondrial pathway: Copper metabolism
Parent terms: is a Metals and cofactors
